Reaction: 1,2-Diacyl-sn-glycerol(16:1(9Z)/20:5(5Z,8Z,11Z,14Z,17Z)) + Phosphatidylcholine(22:6(4Z,7Z,10Z,13Z,16Z,19Z)/20:5(5Z,8Z,11Z,14Z,17Z)) = 1-22:6(4Z,7Z,10Z,13Z,16Z,19Z)-2-lysophosphatidylcholine + Triacylglycerol (16:1(9Z)/20:5(5Z,8Z,11Z,14Z,17Z)/20:5(5Z,8Z,11Z,14Z,17Z))
Not balanced or not checked.
Compounds:
- 1,2-Diacyl-sn-glycerol(16:1(9Z)/20:5(5Z,8Z,11Z,14Z,17Z)) (MNXM1091529; biggM:12dgr1619Z205n3)
- Phosphatidylcholine(22:6(4Z,7Z,10Z,13Z,16Z,19Z)/20:5(5Z,8Z,11Z,14Z,17Z)) (MNXM1093821; biggM:pc226n3205n3)
- 1-22:6(4Z,7Z,10Z,13Z,16Z,19Z)-2-lysophosphatidylcholine (MNXM1091655; biggM:1agpc226)
- Triacylglycerol (16:1(9Z)/20:5(5Z,8Z,11Z,14Z,17Z)/20:5(5Z,8Z,11Z,14Z,17Z)) (MNXM1094210; biggM:tag1619Z205n3205n3)

The same reaction in each source database:
- BiGG: 1-22:6(4Z,7Z,10Z,13Z,16Z,19Z)-2-lysophosphatidylcholine + Triacylglycerol (16:1(9Z)/20:5(5Z,8Z,11Z,14Z,17Z)/20:5(5Z,8Z,11Z,14Z,17Z)) = 1,2-Diacyl-sn-glycerol(16:1(9Z)/20:5(5Z,8Z,11Z,14Z,17Z)) + Phosphatidylcholine(22:6(4Z,7Z,10Z,13Z,16Z,19Z)/20:5(5Z,8Z,11Z,14Z,17Z))

Names: Phospholipid: diacylglycerol acyltransferase (16:1(9Z)/20:5(5Z,8Z,11Z,14Z,17Z)/20:5(5Z,8Z,11Z,14Z,17Z))

Source identifiers: BiGG PLDAGAT_HDE_EPA_EPA_PC_7_c
MetaNetX MNXR161266
